C1c-C5a:*-*:C1a+C5a+O1a-C1a+C1c+O5a; C5a-C1c:*-*:C1c+C1y+O5a-C5a+C1y+O1a
KEGG reaction class RC03490 (atom-type changes at the reaction centre, the different atoms and the matched atoms)

Substrate-product pairs
  6-Lactoyl-5,6,7,8-tetrahydropterin / 6-(1'-Hydroxy-2'-oxopropyl)-tetrahydropterin

Reactions
  6-Lactoyl-5,6,7,8-tetrahydropterin <=> 6-(1'-Hydroxy-2'-oxopropyl)-tetrahydropterin (R11762)

Orthologs
  sepiapterin reductase [EC:1.1.1.153] (K00072)
